# Diacylglycerol kinase alpha (gene DGKA, UniProt P20192, HMDBP12122); also called DAG kinase alpha, 80 kDa diacylglycerol kinase, Diglyceride kinase alpha, DGK-alpha

Organism: Sus scrofa
EC: 2.7.1.107, 2.7.1.93
Specific function: Diacylglycerol kinase that converts diacylglycerol/DAG into phosphatidic acid/phosphatidate/PA and regulates the respective levels of these two bioactive lipids (PubMed:8034597). Thereby, acts as a central switch between the signaling pathways activated by these second messengers with different cellular targets and opposite effects in numerous biological processes (PubMed:8034597). Also plays an important role in the biosynthesis of complex lipids. Can also phosphorylate 1-alkyl-2-acylglycerol in vitro as efficiently as diacylglycerol provided it contains an arachidonoyl group. Also involved in the production of alkyl-lysophosphatidic acid, another bioactive lipid, through the phosphorylation of 1-alkyl-2-acetyl glycerol (By similarity).
Domains: C1_1 (PF00130), DAGK_acc (PF00609), DAGK_cat (PF00781), EF_hand_5 (PF13499), DAG_kinase_N (PF14513)

## Pathways
Choline metabolism in cancer (map05231); Glycerolipid metabolism (map00561); Glycerophospholipid metabolism (map00564); Phosphatidylinositol signaling system (map04070); Phospholipase D signaling pathway (map04072)

## Associated metabolites
Diacylglycerol

## Gene Ontology
Biological process: intracellular signal transduction; diacylglycerol metabolic process; protein kinase C-activating G-protein coupled receptor signaling pathway; lipid phosphorylation; phosphatidic acid biosynthetic process
Cellular component: cytosol; plasma membrane
Molecular function: diacylglycerol kinase activity; ATP binding; NAD+ kinase activity; calcium ion binding

## References
PMID 8034597, PMID 2156169, PMID 8809050, PMID 23949095